# N1a-N1b:*-C5a:C1c-C1c; N1a-N1b:*-C5a:C1c-C1c; N1a-N1b:*-C5a:C1c-C1c
KEGG reaction class RC03619 (atom-type changes at the reaction centre, the different atoms and the matched atoms)

[Substrate-product pairs]
  Fusarinine C / Triacetylfusarinine C

[Reactions]
  Fusarinine C + 3 Acetyl-CoA <=> Triacetylfusarinine C + 3 CoA (R13755)

[Pathways]
  Biosynthesis of various siderophores (rn00975)
  Metabolic pathways (rn01100)
  Biosynthesis of secondary metabolites (rn01110)

[Orthologs]
  fusarinine C N2-transacetylase [EC:2.3.1.-] (K22153)
